SynGO synapse annotation of NLGN4X
GO-CAM causal activity model. Organism: Homo sapiens.
Rationale: "Neuroligins are adhesion proteins of the postsynaptic membrane (Graf et al., 2004, Song et al., 1999)" (PMID:15620359, PMID:9927700) The Human NLGN4 gene is quite distinct from Mouse NLGN4 ("Nlgn4-like") and e.g. absent from Rat genome (Figure 1a). In this study, Human embryonic stem cells (ESCs) were differentiated into excitatory neurons (iN cells) with dorsal forebrain characteristics by expressing the transcription factor Ngn2 (Ngn2 iN cells). These are devoid of NLGN4 protein (Figure 1E) and thus used to assess the effect of NLGN4 gain of function. 5 weeks after transducing NLGN4 into these cells, authors found more Synapsin1/Homer1-positive puncta along dendrites than control neurons whereas puncta intensity and size were unchanged, suggesting that NLGN4 overexpression increased synapse numbers (Figures 2B and S2A). However, electrophysiological recordings showed that NLGN4 overexpression decreased the frequency (but not amplitude) of spontaneous excitatory postsynaptic currents (sEPSCs), which represent mostly miniature EPSCs in these type of cultures, i.e., non-action potential triggered synaptic transmission (Figure 2C; Zhang et al., 2013). Moreover, NLGN4 overexpression decreased the amplitude of action potential-triggered synaptic transmission (Figure 2D). Authors concluded that "These experiments suggest that NLGN4 overexpressed induced the formation of new synapses, but simultaneously decreased the fraction of synapses that are functional". Experimental description: Results: "We then aimed to investigate the subcellular localization of NLGN4, but the lack of antibodies made direct labeling impossible. Thus, we knocked-in the human influenza hemagglutinin (HA) into the human NLGN4 gene (C-terminal to the extracellular sequence) in ESCs" Note that the NLGN4 protein used in this study is actually the X-linked variant; NLGN4X. Partial AA sequence from Figure S1A shows "TCPPDYTLTLRRSPDDIPL". Note that the last AA in this range is L, matching NLGN4X (while NLGN4Y sequence would be the same except for last AA, which should be F for the Y-linked variant). See further FASTA for uniprot records Q8N0W4 and Q8NFZ3

Annotated activities:
1. activity of NLGN4X [PMID 31257103]
   part of: regulation of synapse assembly [PMID 31257103]

Gene products: NLGN4X